A biotransformation pathway from the EAWAG-SOIL package
Under aerobic conditions iodosulfuron was rapidly degraded in soil, with an aerobic half-life between 1 and 24 days. Iodosulfuron is mostly moderately mineralized. Nine metabolites were identified of them three accounted for more than 10% of the applied radioactivity, namely AE F059411, BCS-CW81253 and AE F075736. These three metabolites were considered as major compounds. AE F059411 is slowly degraded with a half-life between 200-300 days, whereas F075736 was moderately fast degraded with a half-life of 20-80 days and BCS-CW81253 was moderately fast degraded with a half-life of around 25 days. One additional metabolite, AE F145741, was observed as >5% AR at several sampling points, however only at low temperature incubation. Therefore, this pathway may prefer low temperature conditions. Other minor metabolites were AE 0000119, AE F161778, AE F145740 and AE 0002166. All minor metabolites had a half-life of maximally 150 days.

Pathway: Iodosulfuron-methyl-sodium (enviPath, EAWAG-SOIL).